Text mining of the figure suggests these Homo sapiens genes: XBP1, TRAF2, NOD1, NOD2, RIGI, MAVS, IRF3
Text mining of the figure suggests these Mus musculus genes: Ad, Xbp1, Traf2, Nod1, Nod2, Rigi, Mavs, Irf3

Caption: Induction of ER stress with the chemical inducers DTT and Thapsigargin or infection with Brucella abortus induce the IRE1 pathway of the unfolded protein response, which leads to activation of NF-κB via a process dependent on TRAF2, NOD1/2 and RIP2. IRE1 activation can also lead to activation of IRF3, via its ribonuclease function [].
Paper: NOD1 and NOD2: beyond peptidoglycan sensing. A. Marijke Keestra-Gounder, et al. Trends Immunol. ;38(10):758-767. PMC5624830, F3
Pathway figure: NOD1 and NOD2: beyond peptidoglycan sensing
